SCAND3: pathway-derived functional interactions
Reactome functional interaction network. Organism: Homo sapiens.

SCAND3 is acted on by [expression control] MYC.